Organism: Caenorhabditis elegans

Components:
- egg-4 (Inactive protein-tyrosine phosphatase egg-4, UniProt O01767)
- egg-5 (Inactive protein-tyrosine phosphatase egg-5, UniProt O61789)
- egg-3 (Protein tyrosine phosphatase-like protein egg-3, UniProt Q20402)
- mbk-2 (Dual specificity tyrosine-phosphorylation-regulated kinase mbk-2, UniProt Q9XTF3)

EC: 2.7.12.1
Evidence: biological system reconstruction evidence based on inference from background scientific knowledge used in manual assertion (ECO:0005547)
References: PMID 17869113, PMID 19879842

Complex: Egg-3/4/5 MBK-2 complex
Complex Portal accession: CPX-3381

Pseudophosphatase complex required for oocyte-to-zygote transition. Components of the complex sequester and modulate the kinase activity of mbk-2 before and during the early phases of meiosis to regulate oocyte maturation and egg activation. The complex localises to the cortex of the oocyte before the meiotic divisions and it is retained there during the early meiotic divisions. The inactive phosphatases egg-3, egg-4 and egg-5 are required for the cortical localisation of mbk-2. In particular, egg-3 acts as scaffold to tether mbk-2, egg-4 and egg-5 to the oocyte cortex, and thus restricts mbk-2 activity to the cortex during meiosis I. egg-4 and egg-5 bind to mbk-2 and inhibit its kinase activity. egg-3 does not affect mbk-2 activity. During anaphase of meiosis I, egg-3 relocalises to the cytoplasm and is targeted for degradation by the Anaphase Promoting Complex/Cyclosome (CPX-3382). This releases mbk-2 from the complex to modify the oocyte proteins required after meiosis.

Gene Ontology: oocyte maturation (GO:0001556); pseudophosphatase activity (GO:0001691); cell cortex (GO:0005938)